CHMP7 (Homo sapiens): relations recorded in PhosphoSitePlus

CHMP7 has its phosphorylation controlled by CDK1 [PMID 21712546, 22617229, 23186163, 23312004, 23628362, 23911959 and 2 more].